Carnitine biosynthesis in Sus scrofa (Pig)

Class: Amine and polyamine biosynthesis

Member: 4-trimethylaminobutyraldehyde dehydrogenase, gene ALDH9A1, UniProt Q29228, EC 1.2.1.47, 1.2.1.3, 1.2.1.46, 1.2.1.19
  4-(trimethylamino)butanal + NAD(+) + H2O = 4-(trimethylamino)butanoate + NADH + 2 H(+) [RHEA:17985]
  an aldehyde + NAD(+) + H2O = a carboxylate + NADH + 2 H(+) [RHEA:16185]
  4-aminobutanal + NAD(+) + H2O = 4-aminobutanoate + NADH + 2 H(+) [RHEA:19105]
  formaldehyde + NAD(+) + H2O = formate + NADH + 2 H(+) [RHEA:16425]
  acetaldehyde + NAD(+) + H2O = acetate + NADH + 2 H(+) [RHEA:25294]
  imidazole-4-acetaldehyde + NAD(+) + H2O = imidazole-4-acetate + NADH + 2 H(+) [RHEA:31059]
  acrolein + NAD(+) + H2O = acrylate + NADH + 2 H(+) [RHEA:69084]
  (5-hydroxyindol-3-yl)acetaldehyde + NAD(+) + H2O = (5-hydroxyindol-3-yl)acetate + NADH + 2 H(+) [RHEA:31215]
  3,4-dihydroxyphenylacetaldehyde + NAD(+) + H2O = 3,4-dihydroxyphenylacetate + NADH + 2 H(+) [RHEA:69080]
  spermine monoaldehyde + NAD(+) + H2O = N-(2-carboxyethyl)spermidine + NADH + 2 H(+) [RHEA:69168]
  propanal + NAD(+) + H2O = propanoate + NADH + 2 H(+) [RHEA:67256]
  butanal + NAD(+) + H2O = butanoate + NADH + 2 H(+) [RHEA:69088]
  pentanal + NAD(+) + H2O = pentanoate + NADH + 2 H(+) [RHEA:69092]
  hexanal + NAD(+) + H2O = hexanoate + NADH + 2 H(+) [RHEA:67276]
  Location: Cytoplasm, cytosol. Cytoplasm
  Evidence for the pathway: by similarity
